A KEGG ortholog group

Reactions catalysed
* Sphingomyelin + H2O <=> N-Acylsphingosine + Choline phosphate (R02541)

Pathways
* Sphingolipid metabolism (map00600)
* Metabolic pathways (map01100)
* Sphingolipid signaling pathway (map04071)

Functional classification
* Enzymes > 3. Hydrolases > 3.1  Acting on ester bonds > 3.1.4  Phosphoric-diester hydrolases > 3.1.4.12  sphingomyelin phosphodiesterase

This ortholog is sphingomyelin phosphodiesterase 2.
KEGG ortholog K12351
Symbol: SMPD2
EC: 3.1.4.12

Genes in model organisms
* Homo sapiens (human): SMPD2
* Mus musculus (house mouse): Smpd2
* Drosophila melanogaster (fruit fly): nSMase
* Caenorhabditis elegans (nematode): T27F6.6
* Saccharomyces cerevisiae (budding yeast): ISC1
* Rattus norvegicus (rat): Smpd2
* Danio rerio (zebrafish): smpd2a, smpd2b
* Schizosaccharomyces pombe (fission yeast): css1

Cross-references
* GO: 0004767

References
* Stoffel W et al. Neutral sphingomyelinase 2 (smpd3) in the control of postnatal growth and development. Proc Natl Acad Sci U S A 102:4554-9 (2005) doi:10.1073/pnas.0406380102
